EC 4.1.1.19: arginine decarboxylase

Reaction catalysed:
- L-arginine + H(+) = agmatine + CO2
Other names: L-arginine carboxy-lyase
Class: Lyases (EC 4.-.-.-) > Carbon-carbon lyases (EC 4.1.-.-) > Carboxy-lyases (EC 4.1.1.-)
Rhea reactions: L-arginine + H(+) = agmatine + CO2 (RHEA:17641)
Cofactors recorded on its proteins: pyridoxal 5'-phosphate (110), Mg(2+) (105), pyruvate (65)
Pathways recorded on its proteins:
- Amine and polyamine biosynthesis; agmatine biosynthesis; agmatine from L-arginine (104)
- Alkaloid biosynthesis; nicotine biosynthesis (2)

Swiss-Prot proteins (175 in 167 organisms):
- Aeromonas hydrophila subsp. hydrophila (strain ATCC 7966 / DSM 30187 / BCRC 13018 / CCUG 14551 / JCM 1027 / KCTC 2358 / NCIMB 9240 / NCTC 8049): speA (A0KIP8)
- Aeromonas salmonicida (strain A449): speA (A4SPD6)
- Aeropyrum pernix (strain ATCC 700893 / DSM 11879 / JCM 9820 / NBRC 100138 / K1): APE_0079 (Q9YG22)
- Alkalilimnicola ehrlichii (strain ATCC BAA-1101 / DSM 17681 / MLHE-1): speA (Q0ACK8)
- Arabidopsis thaliana (Mouse-ear cress): ADC1 (Q9SI64), ADC2 (O23141)
- Archaeoglobus fulgidus (strain ATCC 49558 / DSM 4304 / JCM 9628 / NBRC 100126 / VC-16): pdaD1 (O27983), pdaD2 (O30240)
- Avena sativa (Oat): SPE1 (P22220)
- Bacillus anthracis: speA (Q81MS2)
- Bacillus cereus (strain ATCC 14579 / DSM 31 / CCUG 7414 / JCM 2152 / NBRC 15305 / NCIMB 9373 / NCTC 2599 / NRRL B-3711): speA (Q819L4)
- Bacillus subtilis (strain 168): speA (P21885)
- Bacteroides fragilis (strain ATCC 25285 / DSM 2151 / CCUG 4856 / JCM 11019 / LMG 10263 / NCTC 9343 / Onslow / VPI 2553 / EN-2): speA (Q5LIQ3)
- Bacteroides fragilis (strain YCH46): speA (Q64ZT8)
- Bacteroides thetaiotaomicron (strain ATCC 29148 / DSM 2079 / JCM 5827 / CCUG 10774 / NCTC 10582 / VPI-5482 / E50): speA (Q8A2B1)
- Brassica juncea (Indian mustard) (Sinapis juncea): ADC1 (O82475)
- Caldivirga maquilingensis (strain ATCC 700844 / DSM 13496 / JCM 10307 / IC-167): Cmaq_0451 (A8MBV3)
- Chlamydia abortus (strain DSM 27085 / S26/3) (Chlamydophila abortus): aaxB (Q5L5E7)
- Chlamydia caviae (strain ATCC VR-813 / DSM 19441 / 03DC25 / GPIC) (Chlamydophila caviae): aaxB (Q822F3)
- Chlamydia felis (strain Fe/C-56) (Chlamydophila felis): aaxB (Q255I0)
- Chlamydia muridarum (strain MoPn / Nigg): aaxB (Q9PK21)
- Chlamydia pneumoniae (Chlamydophila pneumoniae): aaxB (Q9Z6M7)
- Chlamydia trachomatis serovar A (strain ATCC VR-571B / DSM 19440 / HAR-13): aaxB (Q3KLY3)
- Chlamydia trachomatis serovar D (strain ATCC VR-885 / DSM 19411 / UW-3/Cx): aaxB (O84378)
- Chlamydia trachomatis serovar L2 (strain ATCC VR-902B / DSM 19102 / 434/Bu): aaxB (P0C8R4)
- Chlamydia trachomatis serovar L2b (strain UCH-1/proctitis): aaxB (P0C8R5)
- Chlorobaculum parvum (strain DSM 263 / NCIMB 8327) (Chlorobium vibrioforme subsp. thiosulfatophilum): pdaD (B3QM53)
- Chlorobaculum tepidum (strain ATCC 49652 / DSM 12025 / NBRC 103806 / TLS) (Chlorobium tepidum): pdaD (Q8KEX0)
- Chlorobium limicola (strain DSM 245 / NBRC 103803 / 6330): pdaD (B3EGI2)
- Chlorobium luteolum (strain DSM 273 / BCRC 81028 / 2530) (Pelodictyon luteolum): pdaD (Q3B5D1)
- Chlorobium phaeobacteroides (strain BS1): pdaD (B3ELD9)
- Chlorobium phaeovibrioides (strain DSM 265 / 1930) (Prosthecochloris vibrioformis (strain DSM 265)): pdaD (A4SFG2)
- Chloroherpeton thalassium (strain ATCC 35110 / GB-78): pdaD (B3QWJ5)
- Chromobacterium violaceum (strain ATCC 12472 / DSM 30191 / JCM 1249 / CCUG 213 / NBRC 12614 / NCIMB 9131 / NCTC 9757 / MK): speA (Q7NU27)
- Citrifermentans bemidjiense (strain ATCC BAA-1014 / DSM 16622 / JCM 12645 / Bem) (Geobacter bemidjiensis): speA (B5EIW4)
- Deinococcus radiodurans (strain ATCC 13939 / DSM 20539 / JCM 16871 / CCUG 27074 / LMG 4051 / NBRC 15346 / NCIMB 9279 / VKM B-1422 / R1): speA (Q9RXR4)
- Dianthus caryophyllus (Carnation) (Clove pink): ADC (Q96412)
- Escherichia coli (strain K12): adiA (P28629), speA (P21170)
- Escherichia coli (strain SMS-3-5 / SECEC): speA (B1LDE8)
- Escherichia coli O157:H7: speA (Q8XCX9)
- Escherichia coli O157:H7 (strain EC4115 / EHEC): speA (B5YQD6)
- Escherichia coli O6:H1 (strain CFT073 / ATCC 700928 / UPEC): speA (Q8FE34)
- Geobacter metallireducens (strain ATCC 53774 / DSM 7210 / GS-15): speA (Q39X78)
- Geobacter sp. (strain M21): speA (C6E3V4)
- Geobacter sulfurreducens (strain ATCC 51573 / DSM 12127 / PCA): speA (A0A4W3)
- Geotalea daltonii (strain DSM 22248 / JCM 15807 / FRC-32) (Geobacter daltonii): speA (B9M6H6)
- Geotalea uraniireducens (strain Rf4) (Geobacter uraniireducens): speA (A5GB52)
- Gloeobacter violaceus (strain ATCC 29082 / PCC 7421): speA (Q7NE10)
- Glycine max (Soybean) (Glycine hispida): Q39827
- Halalkalibacterium halodurans (strain ATCC BAA-125 / DSM 18197 / FERM 7344 / JCM 9153 / C-125) (Bacillus halodurans): speA (Q9K9K5)
- Halobacterium salinarum (strain ATCC 29341 / DSM 671 / R1): pdaD (B0R6U7)
- Halobacterium salinarum (strain ATCC 700922 / JCM 11081 / NRC-1) (Halobacterium halobium): pdaD (Q9HNQ0)
- Hamiltonella defensa subsp. Acyrthosiphon pisum (strain 5AT): speA (C4K6F4)
- Hyperthermus butylicus (strain DSM 5456 / JCM 9403 / PLM1-5): Hbut_1182 (A2BM05)
- Ignicoccus hospitalis (strain KIN4/I / DSM 18386 / JCM 14125): Igni_0686 (A8AAB6)
- Klebsiella variicola (strain 342) (Klebsiella pneumoniae): speA (B5XUB1)
- Marinobacter nauticus (strain ATCC 700491 / DSM 11845 / VT8) (Marinobacter aquaeolei): speA (A1TY02)
- Metallosphaera sedula (strain ATCC 51363 / DSM 5348 / JCM 9185 / NBRC 15509 / TH2): Msed_1645 (A4YH98)
- Methanocaldococcus jannaschii (strain ATCC 43067 / DSM 2661 / JAL-1 / JCM 10045 / NBRC 100440) (Methanococcus jannaschii): pdaD (Q57764)
- Methanocella arvoryzae (strain DSM 22066 / NBRC 105507 / MRE50): pdaD (Q0W1C7)
- Methanococcoides burtonii (strain DSM 6242 / NBRC 107633 / OCM 468 / ACE-M): pdaD (Q12UX3)
- Methanococcus aeolicus (strain ATCC BAA-1280 / DSM 17508 / OCM 812 / Nankai-3): pdaD (A6UUL7)
- Methanococcus maripaludis (strain C5 / ATCC BAA-1333): pdaD (A4G0Z0)
- Methanococcus maripaludis (strain C6 / ATCC BAA-1332): pdaD (A9A979)
- Methanococcus maripaludis (strain C7 / ATCC BAA-1331): pdaD (A6VHH0)
- Methanococcus maripaludis (strain DSM 14266 / JCM 13030 / NBRC 101832 / S2 / LL): pdaD (Q6LWX2)
- Methanococcus vannielii (strain ATCC 35089 / DSM 1224 / JCM 13029 / OCM 148 / SB): pdaD (A6UQM7)
- Methanopyrus kandleri (strain AV19 / DSM 6324 / JCM 9639 / NBRC 100938): pdaD (Q8TXD4)
- Methanosarcina acetivorans (strain ATCC 35395 / DSM 2834 / JCM 12185 / C2A): pdaD1 (Q8TLM4), pdaD2 (Q8TKB4)
- Methanosarcina mazei (strain ATCC BAA-159 / DSM 3647 / Goe1 / Go1 / JCM 11833 / OCM 88) (Methanosarcina frisia): pdaD1 (P58889), pdaD2 (P58890)
- Methanothermobacter thermautotrophicus (strain ATCC 29096 / DSM 1053 / JCM 10044 / NBRC 100330 / Delta H) (Methanobacterium thermoautotrophicum): pdaD (O26956)
- Neisseria meningitidis serogroup A / serotype 4A (strain DSM 15465 / Z2491): speA (Q9JT25)
- Neisseria meningitidis serogroup B (strain ATCC BAA-335 / MC58): speA (Q9K0U3)
- Nicotiana tabacum (Common tobacco): ADC1A (A0A1S3YCW2), ADC1B (A0A1S3WYR7)
- Nitrosopumilus maritimus (strain SCM1): pdaD (A9A5S1)
- Nostoc sp. (strain PCC 7120 / SAG 25.82 / UTEX 2576): speA (Q8YRP3)
- Oryza sativa subsp. japonica (Rice): ADC2 (Q7XRA1), ADC1 (Q9SNN0)
- Parasynechococcus marenigrum (strain WH8102): speA (Q7U3S0)
- Pasteurella multocida (strain Pm70): speA (Q9CL60)
- Pelobacter propionicus (strain DSM 2379 / NBRC 103807 / OttBd1): speA (A1AS90)
- Phocaeicola vulgatus (strain ATCC 8482 / DSM 1447 / JCM 5826 / CCUG 4940 / NBRC 14291 / NCTC 11154) (Bacteroides vulgatus): speA (A6L012)
- Photorhabdus laumondii subsp. laumondii (strain DSM 15139 / CIP 105565 / TT01) (Photorhabdus luminescens subsp. laumondii): speA (Q7N121)
- Picrophilus torridus (strain ATCC 700027 / DSM 9790 / JCM 10055 / NBRC 100828 / KAW 2/3): pdaD (Q6KZS5)
- Pisum sativum (Garden pea) (Lathyrus oleraceus): Q43075
- Prochlorococcus marinus (strain AS9601): speA (A2BNH3)
- Prochlorococcus marinus (strain MIT 9215): speA (A8G243)
- Prochlorococcus marinus (strain MIT 9301): speA (A3PA96)
- Prochlorococcus marinus (strain MIT 9303): speA (A2CDK1)
- Prochlorococcus marinus (strain MIT 9312): speA (Q31DD8)
- Prochlorococcus marinus (strain MIT 9313): speA (Q7TUJ9)
- Prochlorococcus marinus (strain MIT 9515): speA (A2BU00)
- Prochlorococcus marinus (strain SARG / CCMP1375 / SS120): speA (Q7VEG4)
- Prochlorococcus marinus subsp. pastoris (strain CCMP1986 / NIES-2087 / MED4): speA (Q7V3M9)
- Prosthecochloris aestuarii (strain DSM 271 / SK 413): pdaD (B4S6J7)
- Proteus mirabilis (strain HI4320): speA (B4F1A4)
- Pseudomonas aeruginosa (strain ATCC 15692 / DSM 22644 / CIP 104116 / JCM 14847 / LMG 12228 / 1C / PRS 101 / PAO1): speA (Q9HUX1)
- Pseudomonas putida (strain ATCC 47054 / DSM 6125 / CFBP 8728 / NCIMB 11950 / KT2440): speA (Q88QC7)
- Pseudomonas syringae pv. tomato (strain ATCC BAA-871 / DC3000): speA (Q87VU3)
- Pyrobaculum aerophilum (strain ATCC 51768 / DSM 7523 / JCM 9630 / CIP 104966 / NBRC 100827 / IM2): PAE1749 (Q8ZWK3)
- Pyrobaculum arsenaticum (strain DSM 13514 / JCM 11321 / PZ6): Pars_0747 (A4WIW6)
- Pyrobaculum calidifontis (strain DSM 21063 / JCM 11548 / VA1): Pcal_0636 (A3MTU5)
- Pyrobaculum islandicum (strain DSM 4184 / JCM 9189 / GEO3): Pisl_1714 (A1RV83)
- Pyrobaculum neutrophilum (strain DSM 2338 / JCM 9278 / NBRC 100436 / V24Sta) (Thermoproteus neutrophilus): Tneu_0734 (B1YD10)
- Pyrococcus abyssi (strain GE5 / Orsay): pdaD (Q9V173)
- Pyrococcus furiosus (strain ATCC 43587 / DSM 3638 / JCM 8422 / Vc1): pdaD (Q8U0G6)
- Pyrococcus horikoshii (strain ATCC 700860 / DSM 12428 / JCM 9974 / NBRC 100139 / OT-3): pdaD (O59240)
- Rhodopirellula baltica (strain DSM 10527 / NCIMB 13988 / SH1): speA (Q7UTS2)
- Saccharolobus islandicus (strain L.S.2.15 / Lassen #1) (Sulfolobus islandicus): LS215_1696 (C3MQN7)
- Saccharolobus islandicus (strain M.14.25 / Kamchatka #1) (Sulfolobus islandicus): M1425_1588 (C3MWN7)
- Saccharolobus islandicus (strain M.16.27) (Sulfolobus islandicus): M1627_1704 (C3N6F7)
- Saccharolobus islandicus (strain M.16.4 / Kamchatka #3) (Sulfolobus islandicus): M164_1585 (C4KHX2)
- Saccharolobus islandicus (strain Y.G.57.14 / Yellowstone #1) (Sulfolobus islandicus): YG5714_1592 (C3NEW5)
- Saccharolobus islandicus (strain Y.N.15.51 / Yellowstone #2) (Sulfolobus islandicus): YN1551_1244 (C3NGS9)
- Saccharolobus solfataricus (strain ATCC 35092 / DSM 1617 / JCM 11322 / P2) (Sulfolobus solfataricus): SSO0536 (Q9UWU1)
- Salmonella agona (strain SL483): speA (B5F5L1)
- Salmonella choleraesuis (strain SC-B67): speA (Q57K30)
- Salmonella dublin (strain CT_02021853): speA (B5FUJ7)
- Salmonella heidelberg (strain SL476): speA (B4THH1)
- Salmonella newport (strain SL254): speA (B4T5J3)
- Salmonella paratyphi B (strain ATCC BAA-1250 / SPB7): speA (A9N4N1)
- Salmonella schwarzengrund (strain CVM19633): speA (B4TV55)
- Salmonella typhi: speA (P60658)
- Salmonella typhimurium (strain LT2 / SGSC1412 / ATCC 700720): speA (P60659)
- Shewanella amazonensis (strain ATCC BAA-1098 / SB2B): speA (A1S712)
- Shewanella baltica (strain OS155 / ATCC BAA-1091): speA (A3D3G2)
- Shewanella baltica (strain OS185): speA (A6WM65)
- Shewanella baltica (strain OS195): speA (A9KY70)
- Shewanella baltica (strain OS223): speA (B8EAI2)
- Shewanella denitrificans (strain OS217 / ATCC BAA-1090 / DSM 15013): speA (Q12LW6)
- Shewanella frigidimarina (strain NCIMB 400): speA (Q083L6)
- Shewanella halifaxensis (strain HAW-EB4): speA (B0TQX3)
- Shewanella loihica (strain ATCC BAA-1088 / PV-4): speA (A3QDD8)
- Shewanella oneidensis (strain ATCC 700550 / JCM 31522 / CIP 106686 / LMG 19005 / NCIMB 14063 / MR-1): speA (Q8EFU5)
- Shewanella pealeana (strain ATCC 700345 / ANG-SQ1): speA (A8H5G3)
- Shewanella piezotolerans (strain WP3 / JCM 13877): speA (B8CR70)
- Shewanella putrefaciens (strain CN-32 / ATCC BAA-453): speA (A4Y5Y9)
- Shewanella sediminis (strain HAW-EB3): speA (A8FWJ3)
- Shewanella sp. (strain ANA-3): speA (A0KVN8)
- Shewanella sp. (strain MR-4): speA (Q0HJY2)
- Shewanella sp. (strain MR-7): speA (Q0HW78)
- Shewanella sp. (strain W3-18-1): speA (A1RKK8)
- Shewanella woodyi (strain ATCC 51908 / MS32): speA (B1KRD4)
- Shigella flexneri: speA (Q83Q93)
- Shigella flexneri serotype 5b (strain 8401): speA (Q0T0V3)
- Solanum lycopersicum (Tomato) (Lycopersicon esculentum): P49726
- Staphylothermus marinus (strain ATCC 43588 / DSM 3639 / JCM 9404 / F1): Smar_0500 (A3DLU8)
- Sulfolobus acidocaldarius (strain ATCC 33909 / DSM 639 / JCM 8929 / NBRC 15157 / NCIMB 11770): Saci_1363 (Q4J932)
- Sulfurisphaera tokodaii (strain DSM 16993 / JCM 10545 / NBRC 100140 / 7) (Sulfolobus tokodaii): STK_13480 (Q971K9)
- Synechococcus sp. (strain RCC307): speA (A5GWM2)
- Synechocystis sp. (strain ATCC 27184 / PCC 6803 / Kazusa): speA1 (P74576), speA2 (P72587)
- Theobroma cacao (Cacao) (Cocoa): SPE2 (O81160)
- Thermococcus kodakarensis (strain ATCC BAA-918 / JCM 12380 / KOD1) (Pyrococcus kodakaraensis (strain KOD1)): pdaD (Q5JFI4)
- Thermococcus sibiricus (strain DSM 12597 / MM 739): pdaD (C6A2R5)
- Thermoplasma acidophilum (strain ATCC 25905 / DSM 1728 / JCM 9062 / NBRC 15155 / AMRC-C165): pdaD (Q9HK30)
- Thermoplasma volcanium (strain ATCC 51530 / DSM 4299 / JCM 9571 / NBRC 15438 / GSS1): pdaD (Q97AN7)
- Thermosynechococcus vestitus (strain NIES-2133 / IAM M-273 / BP-1): speA (Q8DHY6)
- Tolumonas auensis (strain DSM 9187 / NBRC 110442 / TA 4): speA (C4L9A9)
- Trichlorobacter lovleyi (strain ATCC BAA-1151 / DSM 17278 / SZ) (Geobacter lovleyi): speA (B3EAF3)
- Vibrio cholerae serotype O1 (strain ATCC 39315 / El Tor Inaba N16961): speA (Q9KLD1)
- Vibrio parahaemolyticus serotype O3:K6 (strain RIMD 2210633): speA (Q87JS8)
- Vibrio vulnificus (strain CMCP6): speA (Q8DA54)
- Vibrio vulnificus (strain YJ016): speA (Q7MK24)
- Xanthomonas campestris pv. campestris (strain ATCC 33913 / DSM 3586 / NCPPB 528 / LMG 568 / P 25): speA (Q8P448)
- Xanthomonas citri pv. citri (strain 306): speA (Q8PFQ5)
- Xylella fastidiosa (strain 9a5c): speA (Q9PH02)
- Xylella fastidiosa (strain M12): speA (B0U1H6)
- Xylella fastidiosa (strain M23): speA (B2I6M1)
- Xylella fastidiosa (strain Temecula1 / ATCC 700964): speA (Q87F25)
- Yersinia pestis: speA (Q8ZHG8)
